Organism: Homo sapiens
Source: CORUM
Cell line: COS cells
Purification: coimmunoprecipitation
Reference: PMID 17331979

Subunits (7):
- AFG3L2 (AFG3 like matrix AAA peptidase subunit 2): Mitochondrial inner membrane m-AAA protease component AFG3L2
- ATP5MG (ATP synthase membrane subunit g): ATP synthase subunit g, mitochondrial
- FXN (frataxin): Frataxin, mitochondrial
- HSPA9 (heat shock protein family A (Hsp70) member 9): Stress-70 protein, mitochondrial
- HSPD1 (heat shock protein family D (Hsp60) member 1): 60 kDa heat shock protein, mitochondrial
- LYRM4 (LYR motif containing 4): LYR motif-containing protein 4
- SDHA (succinate dehydrogenase complex flavoprotein subunit A): Succinate dehydrogenase [ubiquinone] flavoprotein subunit, mitochondrial

Complex: Frataxin complex
Functions: protein binding; mitochondrion
